Curated chemical-gene interactions, Comparative Toxicogenomics Database
Organism: Drosophila melanogaster

Interactions in context:
- the compound promotes the reaction [muristerone A results in increased activity of ECR protein] (PMID 10502506)
- [MEI-9 co-treated with MEI-41] affects the susceptibility to the compound (PMID 7694108)

Compound: pyrene (MeSH C030984)
